Organism: Aspergillus nidulans FGSC A4
Core enzymes: NRPS

Genes, in cluster order
- nlsA (ANIA_01242; XP_658846.1; 6232 aa, -): nonribosomal peptide synthetase NlsA

References: PMID 23248299, doi:10.1073/pnas.1205532110

The cluster makes nidulanin A (FunBGCs FBGC00348).